LMX1B: pathway-derived functional interactions
Reactome functional interaction network. Organism: Homo sapiens.

- LMX1B is acted on by [expression control] CTBP2.